TRPM7 kinase in T cell signalling and transcriptional regulation
The Channel-Kinase TRPM7 as Novel Regulator of Immune System Homeostasis. Wiebke Nadolni, et al. Cells. 2018 Aug;7(8):109. PMC6115979, Figure 3

TRPM7 kinase in T cell signalling and transcriptional regulation. Upon binding of tumour growth factor β1 (TGF-β1), the TGF-β receptor complex (TGFβRI/II) initiates the phosphorylation of the c-terminal SXS-motif of SMAD2. Results gained from TRPM7 kinase deficient murine T cells suggest an additional mechanism by which the TRPM7 kinase phosphorylates SMAD2 directly, once it is anchored to the plasma membrane. Phosphorylated SMAD2 interacts with SMAD4 and promotes the transcription of Itgae, Il-17 and Rorc genes. The interleukin 6 (IL-6) dependent STAT3 as well as Erk1/2 phosphorylation pathway is unaltered in TRPM7 kinase deficient murine T cells.

Text mining of the figure suggests these Homo sapiens genes: TGFBR1, TRPM7, SMAD2, SMAD4, IL6R, STAT3, TF, RORC, ITGAE
